Compound: 5-Carboxycytosine in DNA
KEGG compound C22621

Reactions
* 5-Formylcytosine in DNA + 2-Oxoglutarate + Oxygen <=> 5-Carboxycytosine in DNA + Succinate + CO2 (R13109, EC 1.14.11.80)
